Organism: Streptomyces coelicolor (strain ATCC BAA-471 / A3(2) / M145)

Sub-pathway: spermidine from putrescine
Step 1 of 1: Polyamine aminopropyltransferase 1, gene speE1 (SCO2455), UniProt Q9L091, EC 2.5.1.16
  S-adenosyl 3-(methylsulfanyl)propylamine + putrescine = S-methyl-5'-thioadenosine + spermidine + H(+) [RHEA:12721]
  Location: Cell membrane; Multi-pass membrane protein
  Evidence for the pathway: by sequence model
Step 1 of 1: Polyamine aminopropyltransferase 2, gene speE2 (SCO3655), UniProt Q9X8S2, EC 2.5.1.16
  S-adenosyl 3-(methylsulfanyl)propylamine + putrescine = S-methyl-5'-thioadenosine + spermidine + H(+) [RHEA:12721]
  Location: Cell membrane; Multi-pass membrane protein
  Evidence for the pathway: by sequence model

Pathway: spermidine biosynthesis (amine and polyamine biosynthesis) in Streptomyces coelicolor (strain ATCC BAA-471 / A3(2) / M145).
